7-methyloct-6-enoyl-CoA (cpd48051) in ModelSEED biochemistry

formula C30H46N7O17P3S, charge -4, mass 901.711; SMILES CC(C)=CCCCCC(=O)SCCNC(=O)CCNC(=O)[C@H](O)C(C)(C)COP(=O)([O-])OP(=O)([O-])OC[C@H]1O[C@@H](n2cnc3c(N)ncnc32)[C@H](O)[C@@H]1OP(=O)([O-])[O-]; InChIKey OEEXPIXPSVXHBQ-FUEUKBNZSA-J

MetaCyc CPD-23346

Formed in:
- ATP + CoA + 7-methyloct-6-enoate <=> ADP + Phosphate + 7-methyloct-6-enoyl-CoA (rxn57584)
Consumed in:
- Vanillylamine + 7-methyloct-6-enoyl-CoA <=> CoA + H+ + 5-ene-7-methyl norcapsaicin (rxn59530)